Pathway figure: The regulation of the mevalonate pathway and the role of mevalonate-derived metabolites in cell proliferation
Paper: The Potential of Isoprenoids in Adjuvant Cancer Therapy to Reduce Adverse Effects of Statins. Huanbiao Mo, et al. Front Pharmacol. 2018;9:1515. PMC6328495, F1
Text mining of the figure suggests these Homo sapiens genes: UBIAD1, HMGCR, SCAP
Text mining of the figure suggests these Mus musculus genes: Ubiad1, Hmgcr, Scap

Caption: The regulation of the mevalonate pathway and the role of mevalonate-derived metabolites in cell proliferation. When cellular level of sterol is low, Insig dissociates from the SREBP-SCAP complex, allowing the latter to move to the Golgi apparatus. Following proteolytic cleavage of SREBP, its basic helix-loop-helix fragment enters the nucleus, binds to the SRE domain of target genes, and initiates the transcription and synthesis of a number of enzymes in the mevalonate pathway, including its rate-limiting enzyme, HMGCR. The activated mevalonate pathway produces sterols and nonsterols, including FPP and GGPP for protein prenylation and cell proliferation. Sterols block the transport of the SREBP-SCAP complex to the Golgi apparatus and induce the binding of HMGCR to Insig, leading to the ubiquitination and degradation of HMGCR. Exogenous geranylgeraniol is phosphorylated and converted to GGPP, which induces the dissociation of UBIAD1 from HMGCR and facilitates the degradation of HMGCR. The statins competitively inhibit HMGCR. Consequently, the lack of sterols and nonsterols results in a compensatory upregulation of HMGCR. Tocotrienols and potentially other isoprenoids block the processing and nuclear localization of SREBP and enhance the ubiquitination and degradation of HMGCR. HMGCR is upregulated in tumors but remains sensitive to isoprenoid-mediated downregulation. Synergistic impact of isoprenoids and statins on tumor HMGCR may offer a novel approach in enhancing the efficacy of statins with reduced toxicity.
